Pathway figure: Circuit model for the CS-induced activation of the feeding CPG
Paper: Role of Tonic Inhibition in Associative Reward Conditioning in Lymnaea. Vincenzo Marra, et al. Front Behav Neurosci. 2010;4:161. PMC2944630, F8

Caption: Circuit model for the CS-induced activation of the feeding CPG. The diagram summarizes the current knowledge of the pairing-induced cellular changes in the CNS. The CS pathway does not produce a behavioral response before pairing and only attenuated (blocked) spikes are conducted to the distal axonal regions of the N1M. Following pairing the CS triggers a feeding response. A strengthening of the excitatory pathway is proposed between the CS sensory pathway and the CBIs. Conditioning reduces N3t inhibition of the N1M bringing it closer to the threshold potential for firing with full sized spikes present in the N1M distal axon (see text for further discussion).
